Organism: Homo sapiens

Regulation collected from pathway and interaction resources:
Binding partners, no direction known: ACTN2 [HINT, HPRD, SPIKE; PMID 10427098, 11842093, 10391924, 16713569]

Intercellular roles and location: intracellular, intracellular intercellular related

Target: LDB3
Identifier: O75112
Protein name: LIM domain-binding protein 3